14,15-DiHETE (Homo sapiens): relations recorded in Recon X
The pairs below are inferred automatically from reactions and complexes. Any citations are for those, not for the pair itself.

14,15-DiHETE is produced from 15(S)-HPETE(1-) [PMID 10224163].
14,15-DiHETE is used to produce 15(S)-HPETE(1-) [PMID 10224163]; lipoxin B4 [PMID 9870464, 11323741].